# MTA1 complex

Organism: Homo sapiens

## Subunits
HDAC1 protein (HDAC1, UniProt Q6IT96)
Histone deacetylase 2 (HDAC2, UniProt Q92769), EC 3.5.1.98. Forms transcriptional repressor complexes by associating with MAD, SIN3, YY1 and N-COR. Interacts in the late S-phase of DNA-replication with DNMT1 in the other transcriptional repressor complex composed of DNMT1, DMAP1, PCNA, CAF1. Deacetylates TSHZ3 and regulates its transcriptional repressor activity
Methyl-CpG-binding domain protein 3 (MBD3, UniProt O95983). Acts as transcriptional repressor and plays a role in gene silencing. Does not bind to DNA by itself (PubMed:12124384). Binds to DNA with a preference for sites containing methylated CpG dinucleotides (in vitro). Binds to a lesser degree DNA containing unmethylated CpG dinucleotides (PubMed:24307175). Recruits histone deacetylases and DNA methyltransferases.
Metastasis-associated protein MTA1 (MTA1, UniProt Q13330). Transcriptional coregulator which can act as both a transcriptional corepressor and coactivator. As a part of the histone-deacetylase multiprotein complex (NuRD), regulates transcription of its targets by modifying the acetylation status of the target chromatin and cofactor accessibility to the target DNA. In conjunction with other components of NuRD, acts as a transcriptional corepressor of BRCA1, ESR1, TFF1 and CDKN1A. Acts as a transcriptional coactivator of BCAS3, PAX5 and SUMO2, independent of the NuRD complex. Stimulates the expression of WNT1 by inhibiting the expression of its transcriptional corepressor SIX3. Plays a role in the inflammatory responses, both as a target and as a component of the NF-kappa-B signaling and regulates a subset of proinflammatory cytokines such as IL1B, MIP2, and TNF. Regulates p53-dependent and -independent DNA repair processes following genotoxic stress. Regulates the stability and function of p53/TP53 by inhibiting its ubiquitination by COP1 and MDM2 thereby regulating the p53-dependent DNA repair. Plays an important role in tumorigenesis, tumor invasion, and metastasis. Involved in the epigenetic regulation of ESR1 expression in breast cancer in a TFAP2C, IFI16 and HDAC4/5/6-dependent manner. Plays a role in the regulation of the circadian clock and is essential for the generation and maintenance of circadian rhythms under constant light and for normal entrainment of behavior to light-dark (LD) cycles. Positively regulates the CLOCK-ARNTL/BMAL1 heterodimer mediated transcriptional activation of its own transcription and the transcription of CRY1. Regulates deacetylation of ARNTL/BMAL1 by regulating SIRT1 expression, resulting in derepressing CRY1-mediated transcription repression. Isoform Short binds to ESR1 and sequesters it in the cytoplasm and enhances its non-genomic responses.
Histone-binding protein RBBP4 (RBBP4, UniProt Q09028). Core histone-binding subunit that may target chromatin assembly factors, chromatin remodeling factors and histone deacetylases to their histone substrates in a manner that is regulated by nucleosomal DNA. Component of several complexes which regulate chromatin metabolism. These include the chromatin assembly factor 1 (CAF-1) complex, which is required for chromatin assembly following DNA replication and DNA repair; the core histone deacetylase (HDAC) complex, which promotes histone deacetylation and consequent transcriptional repression; the nucleosome remodeling and histone deacetylase complex (the NuRD complex), which promotes transcriptional repression by histone deacetylation and nucleosome remodeling; the PRC2/EED-EZH2 complex, which promotes repression of homeotic genes during development; and the NURF (nucleosome remodeling factor) complex.
Histone-binding protein RBBP7 (RBBP7, UniProt Q16576). Core histone-binding subunit that may target chromatin remodeling factors, histone acetyltransferases and histone deacetylases to their histone substrates in a manner that is regulated by nucleosomal DNA. Component of several complexes which regulate chromatin metabolism. These include the type B histone acetyltransferase (HAT) complex, which is required for chromatin assembly following DNA replication; the core histone deacetylase (HDAC) complex, which promotes histone deacetylation and consequent transcriptional repression; the nucleosome remodeling and histone deacetylase complex (the NuRD complex), which promotes transcriptional repression by histone deacetylation and nucleosome remodeling; and the PRC2/EED-EZH2 complex, which promotes repression of homeotic genes during development; and the NURF (nucleosome remodeling factor) complex.